Metabolome of the Ocotea spp.: From Biosynthetic Aspects to Bioactive Chemical Scaffolds by Integrating the Genus Chemical Database (OcoteaDB)
The Metabolome
of the Ocotea spp.:
From Biosynthetic Aspects to Bioactive Chemical Scaffolds by Integrating
the Genus Chemical Database (OcoteaDB). Albert Katchborian-Neto, et al. J Nat Prod. 2026 May 19;89(6). PMC13316992, F1

Schematic shikimate pathway: PEP and E4P → shikimic acid → chorismic acid → aromatic amino acids → tyrosine, which yield benzyltetrahydroisoquinoline and aporphine alkaloids scaffolds
